EC 3.1.3.56: inositol-polyphosphate 5-phosphatase (BRENDA) (part 2 of 3)

Communi, D.; Lecocq, R.; Erneux, C. Arginine 343 and 350 are two active site residues involved in substrate binding by human type I D-myo-inositol 1,4,5-trisphosphate 5-phosphatase (1996), J. Biol. Chem., 271, 11676-11683.
Organisms: Homo sapiens
Natural substrates and products: D-myo-inositol 1,4,5-trisphosphate + H2O -> D-myo-inositol 1,4-bisphosphate + phosphate (regulation of intracellular Ca2+ level by degradation of intracellular Ca2+ releasing second messenger D-myo-inositol 1,4,5-trisphosphate)
Substrates and products: D-myo-inositol 1,4,5-trisphosphate + H2O -> D-myo-inositol 1,4-bisphosphate + phosphate
Inhibitors (-): 2,3-bisphosphoglycerate; Phenylglyoxal (Arg-343 and Arg-350 were found to be covalently modified; irreversible, substrates and 2,3-bisphosphoglycerate protect against inactivation)
KM: 0.021 mM for D-myo-inositol 1,4,5-trisphosphate (native enzyme); 0.205 mM for D-myo-inositol 1,4,5-trisphosphate (R343A mutant); 0.32 mM for D-myo-inositol 1,4,5-trisphosphate (R350A mutant)
Specific activity: 31 µmol/min/mg (Vmax, R343A mutant); 191 µmol/min/mg (Vmax, native enzyme); 237 µmol/min/mg (Vmax, R350A mutant)
Variants: R343A (increased Km and dramatic loss of activity); R350A (increased Km)
Molecular weight: 43000 Da (SDS-PAGE, type I enzyme)
Cloning: expressed in HB 101 host bacteria
Purification: recombinant enzyme using His-tag

De Smedt, F.; Missiaen, L.; Parys, J.B.; Vanweyenberg, V.; De Smedt, H.; Erneux, C. Isoprenylated human brain type I inositol 1,4,5-trisphosphate 5-phosphatase controls Ca2+ oscillations induced by ATP in Chinese hamster ovary cells (1997), J. Biol. Chem., 272, 17367-17375.
Organisms: Homo sapiens
Natural substrates and products: D-myo-inositol 1,3,4,5-tetrakisphosphate + H2O -> D-myo-inositol 1,3,4-trisphosphate + phosphate; D-myo-inositol 1,4,5-trisphosphate + H2O -> D-myo-inositol 1,4-bisphosphate + phosphate (regulation of intracellular Ca2+ level by degradation of intracellular Ca2+ releasing second messenger D-myo-inositol 1,4,5-trisphosphate)
Substrates and products: D-myo-inositol 1,4,5-trisphosphate + H2O -> D-myo-inositol 1,4-bisphosphate + phosphate
Localisation: membrane (type I enzyme predominantly membrane associated)
Post-translational modification: side-chain modification (farnesylation)
Variants: C409S (decreased activity)
Cloning: expressed in CHO-K1 cells

Erneux, C.; Govaerts, C.; Communi, D.; Pesesse, X. The diversity and possible functions of the inositol polyphosphate 5-phosphatases (1998), Biochim. Biophys. Acta, 1436, 185-199.
Organisms: Homo sapiens
Natural substrates and products: D-myo-inositol 1,3,4,5-tetrakisphosphate + H2O -> D-myo-inositol 1,3,4-trisphosphate + phosphate; D-myo-inositol 1,4,5-trisphosphate + H2O -> D-myo-inositol 1,4-bisphosphate + phosphate (regulation of intracellular Ca2+ level by degradation of intracellular Ca2+ releasing second messenger D-myo-inositol 1,4,5-trisphosphate)
Substrates and products: D-myo-inositol 1,4,5-trisphosphate + H2O -> D-myo-inositol 1,4-bisphosphate + phosphate
Metals and ions: Mg2+
Inhibitors (-): 2,3-bisphosphoglycerate; N-ethylmaleimide; Phenylglyoxal (Arg-343 and Arg-350 were found to be covalently modified; irreversible, substrates and 2,3-bisphosphoglycerate protect against inactivation)
Localisation: membrane (membrane associated enzyme has lower specific activity than soluble enzyme); soluble
Source tissue: erythrocyte
Post-translational modification: side-chain modification (isoprenylation); side-chain modification (farnesylation)

Mochizuki, Y.; Takenawa, T. Novel inositol polyphosphate 5-phosphatase localizes at membrane ruffles (1999), J. Biol. Chem., 274, 36790-36795.
Organisms: Rattus norvegicus
Natural substrates and products: 1-(3-sn-phosphatidyl)-L-myo-inositol 4,5-bisphosphate + H2O -> phosphatidylinositol 4-phosphate + phosphate (regulation of the 1-(3-sn-phosphatidyl)-L-myo-inositol 4,5-bisphosphate level at membrane ruffels); D-myo-inositol 1,4,5-trisphosphate + H2O -> D-myo-inositol 1,4-bisphosphate + phosphate (regulation of intracellular Ca2+ level by degradation of intracellular Ca2+ releasing second messenger D-myo-inositol 1,4,5-trisphosphate)
Substrates and products: 1-(3-sn-phosphatidyl)-L-myo-inositol 4,5-bisphosphate + H2O -> phosphatidylinositol 4-phosphate + phosphate; D-myo-inositol 1,4,5-trisphosphate + H2O -> D-myo-inositol 1,4-bisphosphate + phosphate
Localisation: membrane (ruffling membranes); membrane (two isoforms postulated one of which is membrane associated); soluble (two isoforms postulated one of which is soluble)
Source tissue: brain (PIPP enzyme); heart (PIPP enzyme); kidney (PIPP enzyme); liver (isoform of PIPP enzyme); lung (PIPP enzyme); PIPP enzyme not expressed in spleen, thymus, skeletal muscle, testis and skin; small intestine (PIPP enzyme); stomach (PIPP enzyme)
Post-translational modification: phosphoprotein (cytoplasmic enzyme highly phosphorylated)
Variants: DELTA1-119 (no significant influence on localization of enzyme); DELTA1-311 (no significant influence on localization of enzyme); DELTA1-433 (enzyme mainly in cytoplasm); DELTA725-1001 (enzyme exclusively cytoplasmic)
Molecular weight: 107000 Da (calculated molecular mass, found to be slightly larger in SDS-PAGE)
Cloning: expressed in COS-7 cells
Names used: proline-rich inositol polyphosphate 5-phosphatase (PIPP)

Whisstock, J.C.; Romero, S.; Gurung, R.; Nandurkar, H.; Ooms, L.M.; Bottomley, S.P.; Mitchell, C.A. The inositol polyphosphate 5-phosphatases and the apurinic/apyrimidinic base excision repair endonucleases share a common mechanism for catalysis (2000), J. Biol. Chem., 275, 37055-37061.
Organisms: Mus musculus, Saccharomyces cerevisiae
Natural substrates and products: D-myo-inositol 1,4,5-trisphosphate + H2O -> D-myo-inositol 1,4-bisphosphate + phosphate (regulation of intracellular Ca2+ level by degradation of intracellular Ca2+ releasing second messenger D-myo-inositol 1,4,5-trisphosphate) [Mus musculus, Saccharomyces cerevisiae]
Substrates and products: 1-(3-sn-phosphatidyl)-L-myo-inositol 4,5-bisphosphate + H2O -> phosphatidylinositol 4-phosphate + phosphate [Saccharomyces cerevisiae]; D-myo-inositol 1,4,5-trisphosphate + H2O -> D-myo-inositol 1,4-bisphosphate + phosphate [Mus musculus, Saccharomyces cerevisiae]
Metals and ions: Mg2+ [Mus musculus, Saccharomyces cerevisiae]
Variants: D232A (no activity) [Mus musculus]; D232A (traces of activity) [Mus musculus]; D384A (no activity) [Mus musculus]; D771A (no activity) [Saccharomyces cerevisiae]; E55A (no activity) [Mus musculus]; E55Q (no activity) [Mus musculus]; E631A (no activity) [Saccharomyces cerevisiae]; F392A (50% of activity) [Mus musculus]; H184A (traces of activity) [Mus musculus]; H385A (no activity) [Mus musculus]; H730A (no activity) [Saccharomyces cerevisiae]; K386A (no activity) [Mus musculus]; N18A (no activity) [Mus musculus]; P387A (traces of activity) [Mus musculus]; T16A (100% of activity) [Mus musculus]; V388A (traces of activity) [Mus musculus]
Molecular weight: 115000 Da (SDS-PAGE) [Saccharomyces cerevisiae]
Cloning: His-tag fusion protein expressed in Escherichia coli [Mus musculus, Saccharomyces cerevisiae]
Purification: His-tag fusion protein expressed in Escherichia coli [Mus musculus, Saccharomyces cerevisiae]

DePass, A.L.; Crain, R.C.; Hepler, P.K. Inositol 1,4,5 trisphosphate is inactivated by a 5-phosphatase in stamen hair cells of Tradescantia (2001), Planta, 213, 518-524.
Organisms: Tradescantia virginiana
Natural substrates and products: D-myo-inositol 1,4,5-trisphosphate + H2O -> D-myo-inositol 1,4-bisphosphate + phosphate (regulation of intracellular Ca2+ level by degradation of intracellular Ca2+ releasing second messenger D-myo-inositol 1,4,5-trisphosphate)
Substrates and products: D-myo-inositol 1,4,5-trisphosphate + H2O -> D-myo-inositol 1,4-bisphosphate + phosphate

Tsujishita, Y.; Guo, S.; Stolz, L.E.; York, J.D.; Hurley, J.H. Specificity determinants in phosphoinositide dephosphorylation: crystal structure of an archetypal inositol polyphosphate 5-phosphatase (2001), Cell, 105, 379-389.
Organisms: Schizosaccharomyces pombe
Natural substrates and products: D-myo-inositol 1,3,4,5-tetrakisphosphate + H2O -> D-myo-inositol 1,3,4-trisphosphate + phosphate; D-myo-inositol 1,4,5-trisphosphate + H2O -> D-myo-inositol 1,4-bisphosphate + phosphate (regulation of intracellular Ca2+ level by degradation of intracellular Ca2+ releasing second messenger D-myo-inositol 1,4,5-trisphosphate)
Substrates and products: 1-(3-sn-phosphatidyl)-L-myo-inositol 4,5-bisphosphate + H2O -> phosphatidylinositol 4-phosphate + phosphate; D-myo-inositol 1,4,5,6-tetrakisphosphate + H2O -> D-myo-inositol 1,4,6-trisphosphate + phosphate (poor substrate); D-myo-inositol 1,4,5-trisphosphate + H2O -> D-myo-inositol 1,4-bisphosphate + phosphate; phosphatidyl-L-myo-inositol 3,4,5-trisphosphate + H2O -> phosphatidylinositol 3,4-bisphosphate + phosphate
KM: 0.032 mM for D-myo-inositol 1,4,5-trisphosphate
Variants: D838G (no activity)
Crystal structure: in dialysis bags for 20 h
Cloning: expressed in Saccharomyces cerevisiae inp51,52,53, lacking inositol 1,4,5-trisphosphate 5-phosphatase activity, rescue of cell viability in cloned cells, His-tag fusion protein expressed in Escherichia coli BL21
Purification: His-tag fusion protein expressed in Escherichia coli

Whisstock, J.C.; Wiradjaja, F.; Waters, J.E.; Gurung, R. The structure and function of catalytic domains within inositol polyphosphate 5-phosphatases (2002), IUBMB Life, 53, 15-23.
Organisms: Homo sapiens
Natural substrates and products: D-myo-inositol 1,3,4,5-tetrakisphosphate + H2O -> D-myo-inositol 1,3,4-trisphosphate + phosphate; D-myo-inositol 1,4,5-trisphosphate + H2O -> D-myo-inositol 1,4-bisphosphate + phosphate (regulation of intracellular Ca2+ level by degradation of intracellular Ca2+ releasing second messenger D-myo-inositol 1,4,5-trisphosphate)
Substrates and products: D-myo-inositol 1,4,5-trisphosphate + H2O -> D-myo-inositol 1,4-bisphosphate + phosphate

Burnette, R.N.; Gunesekera, B.M.; Gillaspy, G.E. An Arabidopsis inositol 5-phosphatase gain-of-function alters abscisic acid signaling (2003), Plant Physiol., 132, 1011-1019.
Organisms: Arabidopsis sp.
Natural substrates and products: D-myo-inositol 1,4,5-trisphosphate + H2O -> D-myo-inositol 1,4-bisphosphate + phosphate (regulation of intracellular Ca2+ level by degradation of intracellular Ca2+ releasing second messenger D-myo-inositol 1,4,5-trisphosphate)
Substrates and products: D-myo-inositol 1,4,5-trisphosphate + H2O -> D-myo-inositol 1,4-bisphosphate + phosphate
Source tissue: leaf
Molecular weight: 64900 Da (SDS-PAGE)
Cloning: overexpressed in host strain, expressed in Drosophila melanogaster S2 cells

Horne, G.; Maechling, C.; Fleig, A.; Hirata, M.; Penner, R.; Spiess, B.; Potter, B.V. D-6-Deoxy-myo-inositol 1,3,4,5-tetrakisphosphate, a mimic of D-myo-inositol 1,3,4,5-tetrakisphosphate: biological activity and pH-dependent conformational properties (2004), Biochem. Biophys. Res. Commun., 320, 1262-1270.
Organisms: Rattus norvegicus
Natural substrates and products: 1D-myo-inositol 1,4,5-trisphosphate + H2O -> 1D-myo-inositol 1,4-bisphosphate + phosphate (the enzyme is involved in the metabolism of polyphosphoinisotide in cellular signalling)
Substrates and products: 1D-myo-inositol 1,4,5-trisphosphate + H2O -> 1D-myo-inositol 1,4-bisphosphate + phosphate (recombinant purified enzyme expressed in Escherichia coli)
Metals and ions: Mg2+
Inhibitors (-): D-6-deoxy-myo-inositol 1,3,4,5-tetrakisphosphate
Localisation: microsome
Source tissue: cerebellum
pH optimum: 7.2 (assay at)
Names used: Ins(1,4,5)P3 5-phosphatase

Chi, Y.; Zhou, B.; Wang, W.Q.; Chung, S.K.; Kwon, Y.U.; Ahn, Y.H.; Chang, Y.T.; Tsujishita, Y.; Hurley, J.H.; Zhang, Z.Y. Comparative mechanistic and substrate specificity study of inositol polyphosphate 5-phosphatase Schizosaccharomyces pombe Synaptojanin and SHIP2 (2004), J. Biol. Chem., 279, 44987-44995.
Organisms: Homo sapiens, Schizosaccharomyces pombe
Reaction and mechanism: 1D-myo-inositol 1,3,4,5-tetrakisphosphate + H2O = 1D-myo-inositol 1,3,4-trisphosphate + phosphate (catalytic and kinetic reaction mechanism, substrate binding, overview) [Homo sapiens, Schizosaccharomyces pombe]
Natural substrates and products: the enzyme has multiple roles in cellular signalling and may regulate distinct pathways [Homo sapiens, Schizosaccharomyces pombe]
Substrates and products: 1-phosphatidyl-1D-myo-inositol 3,4,5-trisphosphate + H2O -> 1-phosphatidyl-1D-myo-inositol 3,4-bisphosphate + phosphate [Homo sapiens, Schizosaccharomyces pombe]; 1-phosphatidyl-1D-myo-inositol 3,5-bisphosphate + H2O -> 1-phosphatidyl-1D-myo-inositol 3-phosphate + phosphate [Homo sapiens, Schizosaccharomyces pombe]; 1-phosphatidyl-1D-myo-inositol 4,5-bisphosphate + H2O -> 1-phosphatidyl-1D-myo-inositol 4-phosphate + phosphate [Schizosaccharomyces pombe]; 1D-myo-inositol 1,2,3,4,5-pentakisphosphate + H2O -> 1D-myo-inositol 1,2,3,4-tetrakisphosphate + phosphate (preferred substrate) [Homo sapiens]; 1D-myo-inositol 1,2,4,5,6-pentakisphosphate + H2O -> 1D-myo-inositol 1,2,4,6-tetrakisphosphate + phosphate [Schizosaccharomyces pombe]; 1D-myo-inositol 1,2,4,5-tetrakisphosphate + H2O -> 1D-myo-inositol 1,2,4-trisphosphate + phosphate [Schizosaccharomyces pombe]; 1D-myo-inositol 1,3,4,5-tetrakisphosphate + H2O -> 1D-myo-inositol 1,3,4-trisphosphate + phosphate [Homo sapiens, Schizosaccharomyces pombe]; 1D-myo-inositol 1,4,5,6-tetrakisphosphate + H2O -> 1D-myo-inositol 1,4,6-trisphosphate + phosphate [Homo sapiens]; 1D-myo-inositol 1,4,5-trisphosphate + H2O -> 1D-myo-inositol 1,4-bisphosphate + phosphate [Schizosaccharomyces pombe]; 1D-myo-inositol 2,4,5,6-tetrakisphosphate + H2O -> 1D-myo-inositol 2,4,6-trisphosphate + phosphate [Schizosaccharomyces pombe]; 1D-myo-inositol 2,4,5,6-tetrakisphosphate + H2O -> 1D-myo-inositol 2,4,6-trisphosphate + phosphate (low activity) [Homo sapiens]; 1D-myo-inositol 2,4,5-trisphosphate + H2O -> 1D-myo-inositol 2,4-bisphosphate + phosphate (preferred substrate) [Schizosaccharomyces pombe]; 1D-myo-inositol 4,5,6-trisphosphate + H2O -> 1D-myo-inositol 4,6-bisphosphate + phosphate [Schizosaccharomyces pombe]; 3-O-methylfluorescein phosphate + H2O -> 3-O-methylfluorescein + phosphate [Schizosaccharomyces pombe]; 4-nitrophenyl phosphate + H2O -> 4-nitrophenol + phosphate [Schizosaccharomyces pombe]; 7-methyl-6-thioguanosine + H2O -> 7-methyl-6-thioguanine + ribose 1-phosphate (spectrophotometric continous coupled enzyme assay substrate) [Schizosaccharomyces pombe]; substrate specificity, no activity with 1-phosphatidyl-1D-myo-inositol 5-phosphate, 1D-myo-inositol 1,5-bisphosphate, 1D-myo-inositol 1,3,5-trisphosphate, and with alpha-D-glucose 1-phosphate, D-glucose 6-phosphate, and alpha-D,L-glycerophosphate, overview [Schizosaccharomyces pombe]; substrate specificity, no activity with 1D-myo-inositol 1,4,5-trisphosphate, 1-phosphatidyl-1D-myo-inositol 5-phosphate, 1D-myo-inositol 1,5-bisphosphate, and 1-phosphatidyl-1D-myo-inositol 4,5-bisphosphate, overview [Homo sapiens]
Metals and ions: Co2+ (activates, competitive binding to other metal ions, KM 0.0145 mM and turnover number 7.28 s-1 at pH 7.0, 30°C, recombinant enzyme) [Schizosaccharomyces pombe]; Mg2+ [Homo sapiens]; Mg2+ (required, optimal at 2 mM, existence of a second inhibitory metal binding site, competitive binding to other metal ions, KM 0.53 mM and turnover number 9.64 s-1 at pH 7.0, 30°C, recombinant enzyme) [Schizosaccharomyces pombe]; Mn2+ (activates, competitive binding to other metal ions, KM 0.012 mM and turnover number 7.48 s-1 at pH 7.0, 30°C, recombinant enzyme) [Schizosaccharomyces pombe]; Ni2+ (activates, competitive binding to other metal ions, KM 0.0064 mM and turnover number 5.48 s-1 at pH 7.0, 30°C, recombinant enzyme) [Schizosaccharomyces pombe]
Inhibitors (-): Ca2+ (competitive to Mg2+) [Schizosaccharomyces pombe]; Cu2+ [Schizosaccharomyces pombe]
KM: kinetics, substrate specificity, overview [Homo sapiens, Schizosaccharomyces pombe]; 0.056 mM for 7-methyl-6-thioguanosine (pH 7.0, 30°C, recombinant enzyme) [Schizosaccharomyces pombe]
kcat: 11 s-1 for 7-methyl-6-thioguanosine (pH 7.0, 30°C, recombinant enzyme) [Schizosaccharomyces pombe]
Variants: E597Q (site-directed mutagenesis, the mutant enzyme shows an over 140fold increased catalytic efficiency and a 2.4fold reduced affinity for Mg2+ compared to the wild-type enzyme) [Schizosaccharomyces pombe]
Subunits: three-dimensional structure analysis of enzyme with active site-bound substrate, analysis of crystal structure [Schizosaccharomyces pombe]
pH optimum: 7-7.4 (assay at) [Homo sapiens, Schizosaccharomyces pombe]
pH range: pH profile [Schizosaccharomyces pombe]
Temperature optimum: 30 °C (assay at) [Homo sapiens, Schizosaccharomyces pombe]
Cloning: expression of His-tagged full length enzyme in Escherichia coli strain BL21(DE3) [Schizosaccharomyces pombe]; expression of His-tagged isolated catalytic domain in Escherichia coli strain BL21(DE3) [Homo sapiens]
Purification: recombinant His-tagged catalytic domain from Escherichia coli strain BL21(DE3) by nickel affinity chromatography, the tag is cleaved off [Homo sapiens]; recombinant His-tagged full length enzyme from Escherichia coli strain BL21(DE3) by nickel affinity chromatography [Schizosaccharomyces pombe]
Names used: inositol polyphosphate 5-phosphatase [Homo sapiens, Schizosaccharomyces pombe]; cf. EC 3.1.3.36, phosphoinositide 5-phosphatase [Schizosaccharomyces pombe]; SHIP2 [Homo sapiens]; SPsynaptojanin [Schizosaccharomyces pombe]; Synaptojanin [Schizosaccharomyces pombe]

Seeds, A.M.; Sandquist, J.C.; Spana, E.P.; York, J.D. A molecular basis for inositol polyphosphate synthesis in Drosophila melanogaster (2004), J. Biol. Chem., 279, 47222-47232.
Organisms: Drosophila melanogaster
Protein: type I enzyme
Natural substrates and products: 1D-myo-inositol 1,3,4,5-tetrakisphosphate + H2O -> 1D-myo-inositol 1,3,4-trisphosphate + phosphate; 1D-myo-inositol 1,4,5-trisphosphate + H2O -> 1D-myo-inositol 1,4-bisphosphate + phosphate (1D-myo-inositol 1,4,5-trisphosphate metabolism, regulation, overview); enzyme knockout results in decrease in nucleocytoplasmic inositol phosphate 6-/3-kinases Ipk2/Ipk1-dependent inositol hexakisphosphate synthesis, overview
Substrates and products: 1D-myo-inositol 1,4,5-trisphosphate + H2O -> 1D-myo-inositol 1,4-bisphosphate + phosphate
Names used: 5PTase; I(1,4,5)P3 5-phosphatase; inositol 1,4,5-trisphosphate 5-phosphatase; the enzyme belongs to the type I 5-phosphatase family, cf. EC 3.1.3.36, phosphoinositide 5-phosphatase; type I inositol 1,4,5-trisphosphate 5-phosphatase

Harada, K.; Takeuchi, H.; Oike, M.; Matsuda, M.; Kanematsu, T.; Yagisawa, H.; Nakayama, K.I.; Maeda, K.; Erneux, C.; Hirata, M. Role of PRIP-1, a novel Ins(1,4,5)P3 binding protein, in Ins(1,4,5)P3-mediated Ca2+ signaling (2005), J. Cell. Physiol., 202, 422-433.
Organisms: Mus musculus
Natural substrates and products: 1D-myo-inositol 1,4,5-trisphosphate + H2O -> 1D-myo-inositol 1,4-bisphosphate + phosphate (the enzyme is involved in Ins(1,4,5)P3-mediated Ca2+ signaling associated to PRIP-1, a Ins(1,4,5)P3-binding protein, overview)
Substrates and products: 1D-myo-inositol 1,4,5-trisphosphate + H2O -> 1D-myo-inositol 1,4-bisphosphate + phosphate; the enzyme binds to PRIP-1, a Ins(1,4,5)P3-binding protein, via the protein's PH-domain, which inhibits the enzyme activity
Metals and ions: Mg2+ (dependent on)
Inhibitors (-): protein PRIP-1 (binding to PRIP-1, a Ins(1,4,5)P3-binding protein, inhibits the enzyme in vitro, in vivo binding of Ins(1,4,5)P3 to PRIP-1 prevents it from being hydrolyzed by the enzyme, PRIP-1 has a domain organization similar to phospholipase C-delta1, interaction analysis, overview)
Localisation: membrane (associated)
Source tissue: blood platelet; brain; neuron (cortical)
Subunits: x * 48000, recombinant His-tagged enzyme, SDS-PAGE
Molecular weight: 48000 Da (x * 48000, recombinant His-tagged enzyme, SDS-PAGE)
Cloning: expression of His-tagged enzyme in Escherichia coli strain JM109
Names used: 5PTaseI; inositol polyphosphate 5-phosphatase

Zhong, R.; Ye, Z.H. Molecular and biochemical characterization of three WD-repeat-domain-containing inositol polyphosphate 5-phosphatases in Arabidopsis thaliana (2004), Plant Cell Physiol., 45, 1720-1728.
Organisms: Arabidopsis thaliana
Protein: IP5P12 (O80560), IP5P13 (Q9SYK4) (IP5P12 (O80560): gene 5PTase12; IP5P13 (Q9SYK4): gene 5PTase13)
Natural substrates and products: 1D-myo-inositol 1,4,5-trisphosphate + H2O -> 1D-myo-inositol 1,4-bisphosphate + phosphate (specific for)
Substrates and products: 1D-myo-inositol 1,4,5-trisphosphate + H2O -> 1D-myo-inositol 1,4-bisphosphate + phosphate (absolutely specific for); substrate specificity, no activity with 1-phosphatidyl-1D-myo-inositol 4,5-bisphosphate, 1-phosphatidyl-1D-myo-inositol 3,4,5-trisphosphate, 1D-myo-inositol 1,3,4,5-tetrakisphosphate, 1-phosphatidyl-1D-myo-inositol 3,4-bisphosphate, 1-phosphatidyl-1D-myo-inositol 5-phosphate, 1-phosphatidyl-1D-myo-inositol 4-phosphate, and 1-phosphatidyl-1D-myo-inositol 3-phosphate
Metals and ions: Mg2+ (required for activity, maximal activity at 3 mM)
Activators (+): wounding and abscisic acid induce the enzyme
KM: kinetics
Source tissue: leaf (very low expression of 5PTase12); leaf (very low expression of 5PTase13); expression pattern; expression pattern, no expression in root; root (low expression of 5PTase12); seedling; shoot tip; stem; stem (low expression of 5PTase13)
Subunits: the enzyme contains a WD-repeat domain and a 5PTase catalytic domain
Cloning: gene 5PTase12, expression of His-tagged full length enzyme in yeast; gene 5PTase13, expression of His-tagged full length enzyme in yeast
Purification: recombinant His-tagged enzyme from yeast by nickel affinity chromatography
Names used: 5PTase; inositol polyphosphate 5-phosphatase; type II inositol polyphosphate 5-phosphatase

Perera, I.Y.; Hung, C.Y.; Brady, S.; Muday, G.K.; Boss, W.F. A universal role for inositol 1,4,5-trisphosphate-mediated signaling in plant gravitropism (2006), Plant Physiol., 140, 746-760.
Organisms: Homo sapiens
Protein: INPP5A (Q14642)
Natural substrates and products: 1D-myo-inositol 1,4,5-trisphosphate + H2O -> 1D-myo-inositol 1,4-bisphosphate + phosphate (specific for)
Metals and ions: Mg2+
Specific activity: inositol 1,4,5-trisphosphate levels in transgenic Arabidopsis thaliana seedlings, roots and hypocotyls, expressing the recombinant enzyme
Variants: construction of transgenic Arabidopsis thaliana plants expressing the human enzyme, the transgenic plants show no altered growth and life cycle phenotype although the basal level of inositol 1,4,5-trisphosphate is reduced by 90% compared to wild-type plants, but the plants are insensitive to gravitropic stimulation and show no increased InsP3 levels in inflorescence stem under gravistimulation in contrast to wild-type plants, bending responses, overview
Cloning: functional expression of the enzyme in transgenic Arabidopsis thaliana plants using the Agrobacterium tumefaciens transfection system
Names used: 5PTase; InsP 5-ptase; type I inositol polyphosphate 5-phosphate; type I inositol-1,4,5-trisphosphate 5-phosphatase

Mills, S.J.; Dozol, H.; Vandeput, F.; Backers, K.; Woodman, T.; Erneux, C.; Spiess, B.; Potter, B.V. 3-hydroxybenzene 1,2,4-trisphosphate, a novel second messenger mimic and unusual substrate for type-I myo-inositol 1,4,5-trisphosphate 5-phosphatase: Synthesis and physicochemistry (2006), Chembiochem, 7, 1696-1706.
Organisms: Homo sapiens
Substrates and products: 1D-myo-inositol 1,3,4,5-tetrakisphosphate + H2O -> 1D-myo-inositol 1,3,4-trisphosphate + phosphate; 1D-myo-inositol 1,4,5-trisphosphate + H2O -> 1D-myo-inositol 1,4-disphosphate + phosphate; 3-hydroxybenzene 1,2,4-trisphosphate + H2O -> 2,3-dihydroxybenzene 1,4-bisphosphate + phosphate (this is the first example of its kind to illustrate that an unnatural aromatic polyphosphorylated molecule can be specifically dephosphorylated by type I Ins(1,4,5)P3 5-phosphatase. No reaction with benzene 1,2,4-trisphosphate)
Inhibitors (-): 2,3-dihydroxybenzene 1,4-bisphosphate; benzene 1,2,4-trisphosphate
IC50: 0.014 mM for benzene 1,2,4-trisphosphate (in the presence of 1 mM Ins-(1,4,5)P3 as substrate); 0.021 mM for 2,3-dihydroxybenzene 1,4-bisphosphate (in the presence of 1 mM Ins-(1,4,5)P3 as substrate)
Source tissue: brain
pH optimum: 7.4 (assay at)
Temperature optimum: 37 °C (assay at)
Names used: InsP3 5-phosphatase; myo-Inositol 1,4,5-trisphosphate 5-phosphatase

Gunesekera, B.; Torabinejad, J.; Robinson, J.; Gillaspy, G.E. Inositol polyphosphate 5-phosphatases 1 and 2 are required for regulating seedling growth (2007), Plant Physiol., 143, 1408-1417.
Organisms: Arabidopsis thaliana
Protein: IP5P1 (Q84MA2), IP5P2 (Q9FUR2)
Source tissue: flower; leaf (rosette leaves, cauline leaves); expression of At5pTase1 is weaker than At5Ptase2; expression of At5pTase2 is generally stronger than At5Ptase1; root; seedling
Variants: T-DNA insertional mutants for 5PTase1 (5ptase1-1 and 5ptase1-2, containing a T-DNA insertion within the fifth and fourth introns) and 5PTase2 (5ptase2-1 which contains a T-DNA insertion in the seventh intron) are identified and characterized and a At5PTase1-1/At5PTase2-1 double mutant is produced: grown in dark, seeds from mutants germinate faster than wild-type seeds and the mutant seedlings have longer hypocotyls than wild-type seedlings. Seeds from these mutant lines demonstrate an increase in sensitivity to abscisic acid. These changes in early seedling growth are accompanied by mass increases in Ins(1,4,5)P3, but not by changes in endogenous ABA content. By labeling the endogenous myoinositol pool in 5ptase1 and 5ptase2 mutants, an increases in Ins(1,4,5)P3 and a decrease in PtdIns, PtdIns(4)P, and phosphatidylinositol (4,5)bisphosphate is detected; T-DNA insertional mutants for 5PTase1 (5ptase1-1 and 5ptase1-2, containing a T-DNA insertion within the fifth and fourth introns) and 5PTase2 (5ptase2-1 which contains a T-DNA insertion in the seventh intron) are identified and characterized and a At5PTase1-1/At5PTase2-1 double mutant is produced: grown in dark, seeds from mutants germinate faster than wildtype seeds and the mutant seedlings have longer hypocotyls than wild-type seedlings. Seeds from these mutant lines demonstrate an increase in sensitivity to abscisic acid. These changes in early seedling growth are accompanied by mass increases in Ins(1,4,5)P3, but not by changes in endogenous ABA content. By labeling the endogenous myoinositol pool in 5ptase1 and 5ptase2 mutants, an increases in Ins(1,4,5)P3 and a decrease in PtdIns, PtdIns(4)P, and phosphatidylinositol (4,5)bisphosphate is detected
Application: molecular biology (At5PTase1 and At5PTase2 genes have nonredundant roles in hydrolyzing inositol second-messenger substrates and regulation of Ins(1,4,5)P3 levels is important during germination and early seedling development)
Names used: 5PTase1; 5PTase2; At5pTase1; At5pTase2; inositol polyphosphate 5-phosphatases 1

Wohlkoenig, A.; Senechal, M.; Dewitte, F.; Backers, K.; Erneux, C.; Villeret, V. Expression and purification in high yield of a functionally active recombinant human Type I inositol(1,4,5)P3 5-phosphatase (2007), Protein Expr. Purif., 55, 69-74.
Organisms: Homo sapiens
Substrates and products: 1D-myo-inositol 1,4,5-trisphosphate + H2O -> 1D-myo-inositol 1,4-disphosphate + phosphate
Metals and ions: Mg2+
Specific activity: 3.2 µmol/min/mg (measured in the presence of 0.05 mM of labeled Ins(1,4,5)P3)
Molecular weight: 90100 Da (SDS-PAGE, maltose binding protein MBP-Type I ins(1,4,5)P3 5-phosphatase fusion protein)
pH optimum: 7.4 (assay at)
Temperature optimum: 7 °C (assay at)
Purification: purification by a dual tag strategy: cDNA encoding human Type I Ins(1,4,5)P3 5-phosphatase is subcloned into a modified pMAL expression vector. This plasmid produces a recombinant protein in fusion with affinity tags located at its N-terminus, consisting in a maltose binding protein (MPB) and an octa-histidine stretch. The construction is transformed into Escherichia coli BL21 (DE3) expression strain. Yield: 18 mg of pure and stable enzyme starting from a 2 L
Names used: inositol(1,4,5)P3 5-phosphatase; Ins(1,4,5)P3 5-phosphatase

Mills, S.J.; Vandeput, F.; Trusselle, M.N.; Safrany, S.T.; Erneux, C.; Potter, B.V. Benzene polyphosphates as tools for cell signalling: inhibition of inositol 1,4,5-trisphosphate 5-phosphatase and interaction with the pH domain of protein kinase Balpha (2008), ChemBioChem, 9, 1757-1766.
Organisms: Homo sapiens
Natural substrates and products: enzyme only binds soluble inositol polyphosphates
Inhibitors (-): 3-benzyloxybenzene 1,2,4-trisphosphate; 3-hydroxybenzene 1,2,4-trisphosphate; benzene 1,2,3,4-tetrakisphosphate; benzene 1,2,3,5-tetrakisphosphate; benzene 1,2,3-trisphosphate; benzene 1,2,4,5-tetrakisphosphate; benzene 1,2,4-trisphosphate; benzene 1,2-bisphosphate; benzene 1,3,5-trisphosphate; biphenyl 2,3',4,5',6-pentakisphosphate
IC50: for benzene 1,2-bisphosphate (IC value is higher than 0.2 mM, IC50 value is obtained in the presence of 1 microM D-myo-inositol 1,4,5-trisphosphate as substrate); 0.001 mM for biphenyl 2,3',4,5',6-pentakisphosphate (IC50 value is obtained in the presence of 1 microM D-myo-inositol 1,4,5-trisphosphate as substrate); 0.004 mM for benzene 1,2,4,5-tetrakisphosphate (IC50 value is obtained in the presence of 1 microM D-myo-inositol 1,4,5-trisphosphate as substrate); 0.014 mM for benzene 1,2,4-trisphosphate (potential mimic of D-myo-inositol 1,4,5-trisphosphate, IC50 value is obtained in the presence of 1 microM D-myo-inositol 1,4,5-trisphosphate as substrate); 0.016 mM for benzene 1,3,5-trisphosphate (IC50 value is obtained in the presence of 1 microM D-myo-inositol 1,4,5-trisphosphate as substrate); 0.021 mM for 3-hydroxybenzene 1,2,4-trisphosphate (IC50 value is obtained in the presence of 1 microM D-myo-inositol 1,4,5-trisphosphate as substrate); 0.068 mM for 3-benzyloxybenzene 1,2,4-trisphosphate (IC50 value is obtained in the presence of 1 microM D-myo-inositol 1,4,5-trisphosphate as substrate); 0.078 mM for benzene 1,2,3,5-tetrakisphosphate (IC50 value is obtained in the presence of 1 microM D-myo-inositol 1,4,5-trisphosphate as substrate 6); 0.086 mM for benzene 1,2,3-trisphosphate (IC50 value is obtained in the presence of 1 microM D-myo-inositol 1,4,5-trisphosphate as substrate); 0.098 mM for benzene 1,2,3,4-tetrakisphosphate (IC50 value is obtained in the presence of 1 microM D-myo-inositol 1,4,5-trisphosphate as substrate 6)
Names used: inositol 1,4,5-trisphosphate 5-phosphatase; Ins(1,4,5)P3 5-phosphatase; trisphosphate 5-phosphatase; type I inositol-1,4,5-trisphosphate 5-phosphatase

Ercetin, M.E.; Ananieva, E.A.; Safaee, N.M.; Torabinejad, J.; Robinson, J.Y.; Gillaspy, G.E. A phosphatidylinositol phosphate-specific myo-inositol polyphosphate 5-phosphatase required for seedling growth (2008), Plant Mol. Biol., 67, 375-388.
Organisms: Arabidopsis thaliana
Substrates and products: 1-phosphatidyl-1D-myo-inositol 4,5-bisphosphate + H2O -> 1-phosphatidyl-1D-myo-inositol 4-phosphate + phosphate; 1D-myo-inositol 1,4,5-trisphosphate + H2O -> 1D-myo-inositol 1,4-bisphosphate + phosphate
Localisation: membrane (using a GFP-fusion construct it is shown that in most cells, the GFP fluorescence retracts from the cell wall, and is most concentrated in a ring, consistent with a cell surface or plasma membrane location)
pH optimum: 7 (assay at)
Temperature optimum: 22 °C (assay at)
Names used: 5PTase; At5PTase11; myo-inositol polyphosphate 5-phosphatase

Siddique, S.; Endres, S.; Atkins, J.M.; Szakasits, D.; Wieczorek, K.; Hofmann, J.; Blaukopf, C.; Urwin, P.E.; Tenhaken, R.; Grundler, F.M.; Kreil, D.P.; Bohlmann, H. Myo-inositol oxygenase genes are involved in the development of syncytia induced by Heterodera schachtii in Arabidopsis roots (2009), New Phytol., 184, 457-472.
Organisms: Arabidopsis thaliana
Protein: IP5P1 (Q84MA2), IP5P2 (Q9FUR2) (IP5P1 (Q84MA2): syncytia induced by nematode Heterodera schachtii; IP5P2 (Q9FUR2): syncytia induced by nematode Heterodera schachtii)
Source tissue: root; seedling
Cloning: expression in Agrobacterium tumefaciens
Names used: inositol polyphosphatase